lof (ZFIN:ZDB-GENE-070117-2179)
GO-CAM causal activity model. Organism: Danio rerio.

Annotated activities:
- ZDB-GENE-070117-2179 acts causally upstream of or within pectoral fin development [PMID 24173565]
- ZDB-GENE-070117-2179 acts causally upstream of or within fin morphogenesis [PMID 24173565]